STK11
Organism: Homo sapiens
Modification: phosphorylation
Protein name: Serine/threonine-protein kinase STK11

Substrates and sites (the sources may list a subunit or partner of the modifying enzyme):
BRSK1: Thr189 [BEL-Large-Corpus, KEA, PhosphoNetworks, PhosphoSite, REACH, SIGNOR, Sparser, dbPTM, phosphoELM; PMID 14976552, 27251228, 18339622]; Thr205 [KEA, PhosphoSite, phosphoELM; PMID 14976552]
BRSK2: Thr174 [BEL-Large-Corpus, KEA, PhosphoSite, RLIMS-P, SIGNOR, Sparser, dbPTM, phosphoELM; PMID 14976552, 16870137, 18339622]; Thr220 [PhosphoSite, phosphoELM]
CDKN1A: Thr80 [PhosphoSite, REACH, RLIMS-P, SIGNOR, Sparser; PMID 25329316]
CRTC1: Ser151 [PhosphoSite]
MARK1: Thr193 [KEA; PMID 14517247, 14976552]; Ser197 [KEA; PMID 14976552]; Thr215 [BEL-Large-Corpus, HPRD, KEA, PhosphoNetworks, PhosphoSite, SIGNOR, dbPTM, phosphoELM; PMID 14517247, 14976552, 18691976]; Ser219 [HPRD, PhosphoSite; PMID 14976552, 18691976]
MARK2: Thr175 [KEA; PMID 14976552]; Thr208 [BEL-Large-Corpus, HPRD, KEA, PhosphoNetworks, PhosphoSite, REACH, SIGNOR, dbPTM, phosphoELM; PMID 14976552, 17192257, 32841502, 18424437, 19369195]
MARK3: Thr211 [PhosphoNetworks, PhosphoSite, SIGNOR, dbPTM, phosphoELM; PMID 12879020, 14976552, 17192257, 19369195]; Ser215 [PhosphoSite, SIGNOR, phosphoELM; PMID 12879020]; Thr234 [KEA, phosphoELM; PMID 14976552, 17192257]; Ser238 [KEA; PMID 14976552]
MARK4: Thr214 [BEL-Large-Corpus, HPRD, KEA, PhosphoNetworks, PhosphoSite, SIGNOR, dbPTM, phosphoELM; PMID 14976552, 17192257]
MELK: Thr167 [KEA, PhosphoNetworks, PhosphoSite, SIGNOR, phosphoELM; PMID 14976552, 16216881]
NUAK1: Thr211 [BEL-Large-Corpus, KEA, PhosphoNetworks, PhosphoSite, REACH, RLIMS-P, SIGNOR, Sparser, dbPTM, phosphoELM; PMID 14976552, 21317932, 29566768, 19369195, 20354225]
NUAK2: Tyr131 [KEA; PMID 18083107]; Thr208 [BEL-Large-Corpus, KEA, PhosphoNetworks, PhosphoSite, SIGNOR, dbPTM, phosphoELM; PMID 14976552]; Ser573 [KEA; PMID 17242355]
PAK1: Thr109 [PhosphoSite, RLIMS-P, SIGNOR; PMID 20400510]
PRKAA1: Thr183 [KEA, PhosphoSite, SIGNOR; PMID 14511394, 14614828, 14985505, 15980064, 8910387, 14976552, 16054095]; Thr198 [HPRD, KEA, PhosphoSite, phosphoELM; PMID 14511394, 14614828, 14985505, 15980064, 8910387]
PRKAA2: Thr172 [KEA, PhosphoSite, REACH, Reactome, SIGNOR, dbPTM; PMID 12413941, 14614828, 14976552, 15980064, 19958286, 31983283]; Thr258 [KEA; PMID 12764152]; Ser491 [KEA; PMID 12764152]
PRMT5: Thr132 [PhosphoSite, REACH; PMID 32743345]; Thr139 [PhosphoSite, SIGNOR; PMID 30289978]; Thr144 [PhosphoSite, SIGNOR; PMID 30289978]
PTEN: Ser380 [HPRD, PhosphoSite, REACH, RLIMS-P, SIGNOR, Sparser, phosphoELM; PMID 17875968, 21779440, 23379765, 25336918, 32532965]; Thr382 [HPRD, PhosphoSite, REACH, SIGNOR, Sparser, phosphoELM; PMID 21779440, 23379765, 25336918, 32532965, 18321849]; Thr383 [HPRD, PhosphoSite, REACH, SIGNOR, Sparser, phosphoELM; PMID 18321849, 23379765, 25336918, 32532965]; Ser385 [HPRD, KEA, PhosphoSite, REACH, SIGNOR, Sparser, phosphoELM; PMID 11035045, 12077256, 12297295, 15987703, 16107342, 25336918, 25763354, 32532965]
SIK1: Thr182 [BEL-Large-Corpus, KEA, PhosphoNetworks, PhosphoSite, REACH, SIGNOR, Sparser, dbPTM, phosphoELM; PMID 14976552, 18946175, 31233505, 32020874, 33588892, 18348280]
SIK2: Thr175 [BEL-Large-Corpus, KEA, PhosphoNetworks, PhosphoSite, SIGNOR, Sparser, dbPTM, phosphoELM; PMID 14976552, 29211348]
SIK3: Thr221 [BEL-Large-Corpus, PhosphoSite, SIGNOR; PMID 14976552]
SIRT1: Ser615 [PhosphoSite, SIGNOR; PMID 34216621]; Ser669 [PhosphoSite, SIGNOR; PMID 34216621]; Ser732 [PhosphoSite, SIGNOR; PMID 34216621]
SMAD4: Thr77 [PhosphoSite, REACH, RLIMS-P, SIGNOR, Sparser; PMID 20974850, 22835457]
SNRK: Thr173 [HPRD, KEA, PhosphoNetworks, PhosphoSite, RLIMS-P, SIGNOR, dbPTM, phosphoELM; PMID 15733851]
STK11: Thr185 [BEL-Large-Corpus, PhosphoSite, SIGNOR; PMID 12805220, 19029933]; Thr189 [BEL-Large-Corpus, HPRD, KEA, PhosphoSite, RLIMS-P, SIGNOR, phosphoELM; PMID 11430832, 11668633, 11853558, 19029933]; Thr336 [BEL-Large-Corpus, HPRD, KEA, PhosphoSite, RLIMS-P, SIGNOR; PMID 11853558, 12552571, 12805220, 19029933, 22575644, 26856538]; Thr363 [HPRD, PhosphoSite, RLIMS-P, SIGNOR, phosphoELM; PMID 11853558, 12805220]; Thr402 [PhosphoSite, SIGNOR; PMID 12805220]; Ser428 [HPRD, PhosphoSite, REACH, phosphoELM; PMID 24551069, 29507591]
STRADA: Thr271 [HPRD, KEA; PMID 12805220]; Thr292 [HPRD, KEA; PMID 12805220]; Thr329 [HPRD, KEA, PhosphoSite, SIGNOR, dbPTM; PMID 12805220]; Thr361 [HPRD, KEA; PMID 12805220]; Thr382 [HPRD, KEA; PMID 12805220]; Thr419 [HPRD, KEA, PhosphoSite, SIGNOR, dbPTM; PMID 12805220]
TP53: Ser15 [HPRD, PhosphoSite, REACH, SIGNOR, Sparser, phosphoELM; PMID 17108107, 20100570, 26459766, 34869377]; Ser392 [HPRD, PhosphoSite, REACH, SIGNOR, Sparser, phosphoELM; PMID 17108107, 20815019, 26459766, 34869377]
YAP1: Ser127 [PhosphoSite]